Target: DDX27
Organism: Homo sapiens
Identifier: Q96GQ7
Protein name: Probable ATP-dependent RNA helicase DDX27

Regulation collected from pathway and interaction resources:
Binding partners, no direction known: LYAR [HINT, SPIKE; PMID 17353931, 33961781]; PPP1R16A [HPRD, SPIKE; PMID 16169070]; YWHAG [SPIKE; PMID 20936779]

Intercellular roles and location: intracellular